MSANTD2
Organism: Homo sapiens
Identifier: Q6P1R3
Protein name: Myb/SANT-like DNA-binding domain-containing protein 2

Regulation collected from pathway and interaction resources:
- Signalling regulators without a cited paper, each activates MSANTD2: NEK3 [Wang]
- AR (Androgen receptor) regulates transcription of MSANTD2 [HTRIdb; PMID 20610535]
- FOXP3 (Forkhead box protein P3) regulates transcription of MSANTD2 [HTRIdb; PMID 20554955]
- Binding partners, no direction known: STRN4 [HPRD, SPIKE; PMID 16169070, 17145710]

Intercellular roles and location: intracellular